Module: Catechol meta-cleavage, catechol => acetyl-CoA / 4-methylcatechol => propanoyl-CoA
KEGG module M00569
Class: Pathway modules > Xenobiotics biodegradation > Aromatics degradation

Reaction steps
1. Catechol => 2-Hydroxymuconate semialdehyde. Catechol + Oxygen <=> 2-Hydroxymuconate semialdehyde (R00816, EC 1.13.11.2); catalysed by catechol 2,3-dioxygenase (dmpB, xylE, K00446), catechol 2,3-dioxygenase (catE, K07104).
2. 2-Hydroxymuconate semialdehyde => 2-Hydroxymuconate. 2-Hydroxymuconate semialdehyde + NAD+ + H2O <=> 2-Hydroxymuconate + NADH + H+ (R02762, EC 1.2.1.85); catalysed by aminomuconate-semialdehyde/2-hydroxymuconate-6-semialdehyde dehydrogenase (dmpC, xylG, K10217).
3. 2-Hydroxymuconate => gamma-Oxalocrotonate. 2-Hydroxymuconate <=> gamma-Oxalocrotonate (R03966, EC 5.3.2.6); catalysed by 4-oxalocrotonate tautomerase (praC, xylH, K01821). Genes: E. coli pptA.
4. gamma-Oxalocrotonate => 2-Hydroxy-2,4-pentadienoate. gamma-Oxalocrotonate <=> 2-Hydroxy-2,4-pentadienoate + CO2 (R02602, EC 4.1.1.77); catalysed by 2-oxo-3-hexenedioate decarboxylase (dmpH, xylI, K01617).
* Alternative to steps 2-4: 2-Hydroxymuconate semialdehyde => 2-Hydroxy-2,4-pentadienoate. 2-Hydroxy-2,4-pentadienoate + Formate <=> 2-Hydroxymuconate semialdehyde + H2O (R02604, EC 3.7.1.9); catalysed by 2-hydroxymuconate-semialdehyde hydrolase (dmpD, xylF, K10216).
5. 2-Hydroxy-2,4-pentadienoate => 4-Hydroxy-2-oxopentanoate. 2-Hydroxy-2,4-pentadienoate + H2O <=> 4-Hydroxy-2-oxopentanoate (R02601, EC 4.2.1.80); catalysed by 2-keto-4-pentenoate hydratase (mhpD, K02554), 2-oxopent-4-enoate/cis-2-oxohex-4-enoate hydratase (bphH, xylJ, K18364). Genes: E. coli mhpD.
6. 4-Hydroxy-2-oxopentanoate => Pyruvate + Acetaldehyde. Acetaldehyde + Pyruvate <=> 4-Hydroxy-2-oxopentanoate (R00750, EC 4.1.3.39); catalysed by 4-hydroxy 2-oxovalerate aldolase (mhpE, K01666), 4-hydroxy-2-oxovalerate/4-hydroxy-2-oxohexanoate aldolase (bphI, xylK, K18365). Genes: E. coli mhpE.
7. Acetaldehyde => Acetyl-CoA. Acetaldehyde + CoA + NAD+ <=> Acetyl-CoA + NADH + H+ (R00228, EC 1.2.1.10); catalysed by acetaldehyde dehydrogenase (mhpF, K04073), acetaldehyde/propanal dehydrogenase (bphJ, xylQ, K18366). Genes: E. coli mhpF.
8. New starting compound: 4-Methylcatechol => 2-Hydroxy-5-methyl-cis,cis-muconic semialdehyde. 4-Methylcatechol + Oxygen <=> 2-Hydroxy-5-methyl-cis,cis-muconic semialdehyde (R05295, EC 1.13.11.2); catalysed by catechol 2,3-dioxygenase (dmpB, xylE, K00446), catechol 2,3-dioxygenase (catE, K07104).
9. 2-Hydroxy-5-methyl-cis,cis-muconic semialdehyde => 2-Hydroxy-5-methyl-cis,cis-muconate. 2-Hydroxy-5-methyl-cis,cis-muconic semialdehyde + NAD+ + H2O <=> 2-Hydroxy-5-methyl-cis,cis-muconate + NADH + H+ (R05353, EC 1.2.1.85); catalysed by aminomuconate-semialdehyde/2-hydroxymuconate-6-semialdehyde dehydrogenase (dmpC, xylG, K10217).
10. 2-Hydroxy-5-methyl-cis,cis-muconate => 2-Oxo-5-methyl-cis-muconate. 2-Hydroxy-5-methyl-cis,cis-muconate <=> 2-Oxo-5-methyl-cis-muconate (R05389, EC 5.3.2.6); catalysed by 4-oxalocrotonate tautomerase (praC, xylH, K01821). Genes: E. coli pptA.
11. 2-Oxo-5-methyl-cis-muconate => 2-Hydroxy-cis-hex-2,4-dienoate. 2-Oxo-5-methyl-cis-muconate <=> 2-Hydroxy-cis-hex-2,4-dienoate + CO2 (R05374, EC 4.1.1.77); catalysed by 2-oxo-3-hexenedioate decarboxylase (dmpH, xylI, K01617).
* Alternative to steps 9-11: 2-Hydroxy-5-methyl-cis,cis-muconic semialdehyde => 2-Hydroxy-cis-hex-2,4-dienoate. 2-Hydroxy-5-methyl-cis,cis-muconic semialdehyde + H2O <=> Formate + 2-Hydroxy-cis-hex-2,4-dienoate (R05865, EC 3.7.1.9); catalysed by 2-hydroxymuconate-semialdehyde hydrolase (dmpD, xylF, K10216).
12. 2-Hydroxy-cis-hex-2,4-dienoate => 4-Hydroxy-2-oxohexanoic acid. 2-Hydroxy-cis-hex-2,4-dienoate + H2O <=> 4-Hydroxy-2-oxohexanoic acid (R05864, EC 4.2.1.132); catalysed by 2-oxopent-4-enoate/cis-2-oxohex-4-enoate hydratase (bphH, xylJ, K18364).
13. 4-Hydroxy-2-oxohexanoic acid => Pyruvate + Propanal. Propanal + Pyruvate <=> 4-Hydroxy-2-oxohexanoic acid (R05298, EC 4.1.3.43); catalysed by 4-hydroxy-2-oxovalerate/4-hydroxy-2-oxohexanoate aldolase (bphI, xylK, K18365).
14. Propanal => Propanoyl-CoA. Propanal + NAD+ + CoA <=> Propanoyl-CoA + NADH + H+ (R09097, EC 1.2.1.87); catalysed by acetaldehyde/propanal dehydrogenase (bphJ, xylQ, K18366).

Required orthologs, block by block
1. catechol 2,3-dioxygenase (dmpB, xylE, K00446) or catechol 2,3-dioxygenase (catE, K07104)
2. [aminomuconate-semialdehyde/2-hydroxymuconate-6-semialdehyde dehydrogenase (dmpC, xylG, K10217), then 4-oxalocrotonate tautomerase (praC, xylH, K01821), then 2-oxo-3-hexenedioate decarboxylase (dmpH, xylI, K01617)] or 2-hydroxymuconate-semialdehyde hydrolase (dmpD, xylF, K10216)
3. 2-oxopent-4-enoate/cis-2-oxohex-4-enoate hydratase (bphH, xylJ, K18364) or 2-keto-4-pentenoate hydratase (mhpD, K02554)
4. 4-hydroxy-2-oxovalerate/4-hydroxy-2-oxohexanoate aldolase (bphI, xylK, K18365) or 4-hydroxy 2-oxovalerate aldolase (mhpE, K01666)
5. acetaldehyde/propanal dehydrogenase (bphJ, xylQ, K18366) or acetaldehyde dehydrogenase (mhpF, K04073)

Logical definition
(K00446,K07104) ((K10217 K01821 K01617),K10216) (K18364,K02554) (K18365,K01666) (K18366,K04073)

Pathways
* Benzoate degradation (map00362)
* Xylene degradation (map00622)
* Metabolic pathways (map01100)
* Microbial metabolism in diverse environments (map01120)
* Degradation of aromatic compounds (map01220)

Reaction modules
* RM009  Meta-cleavage of dihydroxylated aromatic ring
